Enzyme: carbamoyl-serine ammonia-lyase
EC 4.3.1.13
Class: Lyases > Carbon-nitrogen lyases > Ammonia-lyases
Systematic name: O-carbamoyl-L-serine ammonia-lyase (decarboxylating; pyruvate-forming)
Also called: O-carbamoyl-L-serine deaminase; carbamoylserine deaminase; O-carbamoyl-L-serine ammonia-lyase (pyruvate-forming)

Reaction
O-carbamoyl-L-serine + H2O = pyruvate + 2 NH3 + CO2 (overall reaction)
(1a) O-carbamoyl-L-serine = CO2 + NH3 + 2-aminoprop-2-enoate
(1b) 2-aminoprop-2-enoate = 2-iminopropanoate (spontaneous)
(1c) 2-iminopropanoate + H2O = pyruvate + NH3 (spontaneous)

Reactions in KEGG
O-Carbamoyl-L-serine + H2O <=> Pyruvate + 2 Ammonia + CO2 (R00213)

Substrates
O-carbamoyl-L-serine; H2O; 2-aminoprop-2-enoate; 2-iminopropanoate

Products
pyruvate; NH3; CO2; 2-aminoprop-2-enoate; 2-iminopropanoate

Comment
A pyridoxal-phosphate protein. The enzyme cleaves a carbon-oxygen bond, releasing CO2, ammonia, and an unstable enamine product that tautomerizes to an imine form, which undergoes a hydrolytic deamination to form pyruvate and a second ammonia molecule. The latter reaction, which can occur spontaneously, can also be catalysed by EC 3.5.99.10, 2-iminobutanoate/2-iminopropanoate deaminase.

History
EC 4.3.1.13 created 1976

References
Copper AJ and Meister A. Enzymatic conversion of O-carbamyl-L-serine to pyruvate and ammonia. Biochem Biophys Res Commun 55:780-7 (1973) PMID:4761084
